An enzyme

[Reaction]
DNA-base-CH3 + 2-oxoglutarate + O2 = DNA-base + formaldehyde + succinate + CO2

[Substrates]
DNA-base-CH3; 2-oxoglutarate; O2

[Products]
DNA-base; formaldehyde; succinate; CO2

Name of this enzyme: DNA oxidative demethylase
EC 1.14.11.33
Class: Oxidoreductases > Acting on paired donors, with incorporation or reduction of molecular oxygen > With 2-oxoglutarate as one donor, and incorporation of one atom of oxygen into each donor
Systematic name: methyl DNA-base, 2-oxoglutarate:oxygen oxidoreductase (formaldehyde-forming)
Also called: alkylated DNA repair protein; alpha-ketoglutarate-dependent dioxygenase ABH1; alkB (gene name)

[Comment]
Contains iron; activity is slightly stimulated by ascorbate. Catalyses oxidative demethylation of the DNA base lesions N1-methyladenine, N3-methylcytosine, N1-methylguanine, and N3-methylthymine. It works better on single-stranded DNA (ssDNA) and is capable of repairing damaged bases in RNA.

[Orthologs]
DNA oxidative demethylase (ALKBH2, K10859): human ALKBH2; Arabidopsis ALKBH2
DNA oxidative demethylase (alkB, K03919): E. coli alkB

[History]
EC 1.14.11.33 created 2011

[References]
Falnes PO et al. AlkB-mediated oxidative demethylation reverses DNA damage in Escherichia coli. Nature 419:178-82 (2002) PMID:12226668
Yi C et al. A non-heme iron-mediated chemical demethylation in DNA and RNA. Acc Chem Res 42:519-29 (2009) PMID:19852088
Yi C et al. Iron-catalysed oxidation intermediates captured in a DNA repair dioxygenase. Nature 468:330-3 (2010) PMID:21068844
